Enzyme: (+)-epicubenol synthase
EC 4.2.3.64
Class: Lyases > Carbon-oxygen lyases > Acting on phosphates
Systematic name: (2E,6E)-farnesyl-diphosphate diphosphate-lyase [(+)-epicubenol-forming]
Also called: farnesyl pyrophosphate cyclase (ambiguous)

[Reaction]
- (2E,6E)-farnesyl diphosphate + H2O = (+)-epicubenol + diphosphate

[Reactions in KEGG]
- trans,trans-Farnesyl diphosphate + H2O <=> (+)-Epicubenol + Diphosphate (R09617)

[Substrates]
- (2E,6E)-farnesyl diphosphate; H2O

[Products]
- (+)-epicubenol; diphosphate

[Comment]
- Requires Mg2+. In the bacteria Streptomyces and the liverwort Heteroscyphus the (+)-isomer is formed in contrast to higher plants where the (-)-isomer is formed.

[History]
- EC 4.2.3.64 created 2011

[References]
- Cane DE et al. Epicubenol synthase and the enzymatic cyclization of farnesyl diphosphate. J Am Chem Soc 115:8103-8106 (1993)
- Cane DE and Tandon M. Biosynthesis of (+)-epicubenol. Tetrahedron Lett 35:5355-5358 (1994)
- Cane DE and Tandon M. Epicubenol synthase and the stereochemistry of the enzymatic cyclization of farnesyl and nerolidyl diphosphate. J Am Chem Soc 117:5602-5603 (1995)
- Nabeta K et al. Bioynthesis of (+)-cubenene and (+)-epicubenol by cell-free extracts of cultured cells of Heteroscyphus planus and cyclization of [2H]farnesyl diphosphates. J Chem Soc, Perkin Trans 1 1935-1939 (1995)
- Nabeta K et al. In vitro biosynthesis of cadinanes by cell-free extracts of cultured cells of Heteroscyphus planus. J Chem Soc, Perkin Trans 1 2065-2070 (1997)
